Drug group: Extended spectrum penicillin
KEGG drug group DG01780

## Class
  Antibacterial

## Members
  Ampicillin
  D00204  Ampicillin (USP/INN); Anhydrous ampicillin (JP18)
  D01251  Ampicillin hydrate (JP18)  <JP/US>
  D02119  Ampicillin sodium (JP18/USP)  <JP/US>
  D07570  Ampicillin benzathine
  Pivampicillin
  D08396  Pivampicillin (INN)
  D02508  Pivampicillin hydrochloride (USAN)
  D05520  Pivampicillin pamoate (USAN)
  D05521  Pivampicillin probenate (USAN)
  Carbenicillin
  D07614  Carbenicillin (INN)
  D02190  Carbenicillin disodium (USP); Carbenicillin sodium (JAN)
  D03387  Carbenicillin potassium (USAN)
  Amoxicillin
  D07452  Amoxicillin (INN)
  D00229  Amoxicillin (USP); Amoxicillin hydrate (JP18); Amoxicilline (INN)  <JP/US>
  D02925  Amoxicillin sodium (USAN)
  Carindacillin
  D07621  Carindacillin (INN)
  D01283  Carbenicillin indanyl sodium (USP); Carindacillin sodium (JAN)
  Bacampicillin
  D07487  Bacampicillin (INN)
  D00927  Bacampicillin hydrochloride (JP18/USAN)  <JP>
  D04020  Epicillin (USAN/INN)
  Pivmecillinam
  D02889  Pivmecillinam (INN)
  D01499  Pivmecillinam hydrochloride (JP18)  <US>
  Azlocillin
  D02339  Azlocillin (USAN/INN)
  D03039  Azlocillin sodium
  Mezlocillin
  D05021  Mezlocillin (USAN/INN)
  D02221  Mezlocillin sodium (JAN)
  D05022  Mezlocillin sodium (USP)
  D02888  Amdinocillin (USAN); Mecillinam (INN)
  Piperacillin
  D08380  Piperacillin (INN)
  D00466  Piperacillin sodium (JP18/USP)  <JP>
  D02251  Piperacillin (USP); Piperacillin hydrate (JP18)
  Ticarcillin
  D08593  Ticarcillin (INN)
  D02241  Ticarcillin disodium (USP); Ticarcillin sodium (JAN)
  D06137  Ticarcillin cresyl sodium (USAN)
  D06138  Ticarcillin monosodium (USP)
  Metampicillin
  D07234  Metampicillin (INN)
  D08191  Metampicillin sodium
  Talampicillin
  D08557  Talampicillin (INN)
  D02201  Talampicillin hydrochloride (JP18/USAN)
  Sulbenicillin
  D08534  Sulbenicillin (INN)
  D01489  Sulbenicillin sodium (JP18)
  Temocillin
  D06064  Temocillin (USAN)
  D08567  Temocillin disodium salt
  Hetacillin
  D01074  Hetacillin (USAN/INN)
  D02203  Hetacillin potassium (JAN/USAN)
  Aspoxicillin
  D07469  Aspoxicillin (JAN/INN)
  D02504  Aspoxicillin hydrate (JP18)

## Comment
  ATC code: J01CA
